C8x-C8y:*-O1a:C8x+C8y-C8x+C8y; C8y-C8y:N1a+*-*+O1a:C8x+C8y-C8y+C8y
KEGG reaction class RC00412 (atom-type changes at the reaction centre, the different atoms and the matched atoms)

## Substrate-product pairs
* Anthranilate / 2,3-Dihydroxybenzoate
* 2-Aminobenzenesulfonate / 3-Sulfocatechol

## Reactions
* Anthranilate + Oxygen + NADPH + H+ <=> 2,3-Dihydroxybenzoate + Ammonia + NADP+ (R00980)
* 2-Aminobenzenesulfonate + Oxygen + NADH + H+ <=> 3-Sulfocatechol + Ammonia + NAD+ (R05156)

## Pathways
* Benzoate degradation (rn00362)
* Aminobenzoate degradation (rn00627)
* Microbial metabolism in diverse environments (rn01120)

## Orthologs
* 2-aminobenzenesulfonate 2,3-dioxygenase subunit alpha [EC:1.14.12.14] (K15766)
* 2-aminobenzenesulfonate 2,3-dioxygenase subunit beta [EC:1.14.12.14] (K15767)
